4alpha-methylzymosterol + 2 Fe(II)-[cytochrome b5] + O2 + 2 H(+) = 4alpha-hydroxymethylzymosterol + 2 Fe(III)-[cytochrome b5] + H2O
Rhea reaction RHEA:46472

Left side:
- 4alpha-methylzymosterol [4α-methylzymosterol]: CHEBI:1949; formula C28H46O, charge 0; SMILES CC(C)=CCC[C@@H](C)[C@H]1CC[C@H]2C3=C(CC[C@]12C)[C@@]1(C)CC[C@H](O)[C@@H](C)[C@@H]1CC3
- O2 [dioxygen]: CHEBI:15379; formula O2, charge 0; SMILES O=O
- 2 x Fe(II)-[cytochrome b5]: GENERIC:10438; reactive part Fe(2+) (CHEBI:29033)
- 2 x H(+) [hydron]: CHEBI:15378; formula H, charge 1; SMILES [H+]
Right side:
- 4alpha-hydroxymethylzymosterol [4α-hydroxymethylzymosterol]: CHEBI:146130; formula C28H46O2, charge 0; SMILES CC(C)=CCC[C@@H](C)[C@H]1CC[C@H]2C3=C(CC[C@]12C)[C@@]1(C)CC[C@H](O)[C@@H](CO)[C@@H]1CC3
- H2O [water]: CHEBI:15377; formula H2O, charge 0; SMILES O
- 2 x Fe(III)-[cytochrome b5]: GENERIC:10439; reactive part Fe(3+) (CHEBI:29034)
Reaction SMILES (left to right): [H][C@@]12CC[C@]([H])([C@H](C)CCC=C(C)C)[C@@]1(C)CCC1=C2CC[C@@]2([H])[C@H](C)[C@@H](O)CC[C@]12C.[Fe+2].[Fe+2].O=O.[H+].[H+]>>[H][C@@]12CC[C@]([H])([C@H](C)CCC=C(C)C)[C@@]1(C)CCC1=C2CC[C@@]2([H])[C@H](CO)[C@@H](O)CC[C@]12C.[Fe+3].[Fe+3].[H]O[H]
Status: approved, chemically balanced.

Literature: PMID:23583456, PMID:21285510
